Automatic matches of the figure's words to Homo sapiens gene names (unchecked): TG, TAM, MTOR, NDUFA13

Caption: Proposed mechanism of NASH and NASH-driven HCC. Insulin resistance causes a compensatory increase in insulin in the body, leading to hyperinsulinemia and a marked increase in IGF-1 levels. These conditions can promote hepatocyte proliferation and inhibit apoptosis. Therefore, they can exacerbate the development of HCC. Insulin resistance also directly triggers HCC by promoting hepatic neovascularization. When insulin resistance occurs, IRS binds to insulin or IGF and induces HCC through the PI3K/Akt and MAPK pathways. Insulin resistance promotes lipolysis in adipose tissue, which leads to increased serum cholesterol and FFA levels. High levels of FFA in the serum travel to the liver, causing a significant increase in FFA in the liver. Insulin resistance can also directly promote DNL, which leads to an increase in hepatic FFA levels. Increased FFA levels in the liver promotes the synthesis of TG and triggers lipotoxicity. Lipotoxicity induces apoptosis, which activates liver macrophages and triggers inflammation through the NF-kB pathway, further inducing the development of HCC. Lipotoxicity also leads to mitochondrial dysfunction and ER stress, both of which further induce ROS production. This further promotes inflammation, apoptosis and fibrosis, thereby contributing to the development of NASH and NASH-HCC. ER stress can also directly promote inflammation and apoptosis. Dietary factors, obesity and the gut microbiota also contribute to elevated serum cholesterol and FFA levels, and diet and obesity alter the gut microbiota. The gut microbiota promotes inflammation and fibrosis through PAMPs, which further induce NASH and NASH-HCC. Changes in the gut microbiota can also directly trigger HCC through elevated levels of MTOR, proinflammatory factors and protumor factors. IGF: insulin-like growth factor, HCC: hepatocellular carcinoma, PI3K: phosphatidylinositol 3-kinase, Akt: protein kinase B, MAPK: mitogen-activated protein kinase, FFA: free fatty acid, DNL: de novo lipogenesis, TG: triglyceride, NF-kB: nuclear factor-jB kinase-b, ER: endoplasmic reticulum, ROS: reactive oxygen species, NASH: nonalcoholic steatohepatitis, PAMPs: pathogen-associated molecular patterns, MTOR: mammalian target of rapamycin.
Paper: The Pathogenesis of HCC Driven by NASH and the Preventive and Therapeutic Effects of Natural Products. Gaoxuan Shao, et al. Front Pharmacol. 2022;13:944088. PMC9301043, F1
Pathway figure: Pathogenesis of HCC Driven by NASH and the Preventive and Therapeutic Effects of Natural Products
